Deoxyribonucleotide (cpd00468) in ModelSEED biochemistry

formula C5H8O6PR, charge -2, mass 197.0; SMILES *[C@H]1C[C@H](O)[C@@H](COP(=O)([O-])[O-])O1

Synonyms: a 2'-deoxyribonucleoside 5'-phosphate; a purine 2'-deoxyribonucleoside 5'-monophosphate; a pyrimidine 2'-deoxyribonucleoside 5'-monophosphate

KEGG C00608; MetaCyc Purine-deoxyribonucleosides-5-P, Pyrimidine-deoxyribonucleosides-5-P; ChEBI 65317

Formed in:
- ATP + Deoxynucleoside <=> ADP + H+ + Deoxyribonucleotide (rxn48737)
- Deoxynucleoside + a ribonucleoside 5'-phosphate <=> Deoxyribonucleotide + Nucleoside (rxn49320)
- H2O + Deoxynucleoside triphosphate <=> PPi + 2 H+ + Deoxyribonucleotide (rxn51951)
- 2 H2O + Deoxynucleoside triphosphate <=> 2 Phosphate + 3 H+ + Deoxyribonucleotide (rxn55758)
- H2O + 2'-Deoxyribonucleoside diphosphate <=> Phosphate + 2 H+ + Deoxyribonucleotide (rxn55760)
Consumed in:
- ATP + H+ + Deoxyribonucleotide <=> ADP + 2'-Deoxyribonucleoside diphosphate (rxn48671)
- H2O + Deoxyribonucleotide <=> Phosphate + Deoxynucleoside (rxn50475)
- GTP + H+ + Deoxyribonucleotide <=> GDP + 2'-Deoxyribonucleoside diphosphate (rxn55199)
- H+ + dGTP + Deoxyribonucleotide <=> dGDP + 2'-Deoxyribonucleoside diphosphate (rxn55200)
- H+ + TTP + Deoxyribonucleotide <=> dTDP + 2'-Deoxyribonucleoside diphosphate (rxn55201)